# phenformin
Type: chemical
Organism: Homo sapiens
Identifier: CHEBI:8064

Targets:
phenformin (chemical) down-regulates the activity of KCNJ11 by chemical inhibition. PMID 20188727
phenformin (chemical) down-regulates the activity of KCNJ8 by chemical inhibition. PMID 20188727